FGD2 (Homo sapiens): relations recorded in Comparative Toxicogenomics Database
This database curates links between chemicals and genes. Its gene-to-gene pairs are inferred by rule, often only because both genes are linked to the same chemical, so the cited papers may not show a direct effect.

FGD2 is affected by 2-palmitoylglycerol [PMID 37199045]; Arsenic [PMID 32525701]; CGP 52608 [PMID 28238834]; S-(1,2-dichlorovinyl)-L-cysteine [PMID 35811015]; all-trans-retinoic acid [PMID 23724009, 33167477]; benzo[a]pyrene [PMID 27901495]; fragrance [PMID 24768652]; nickel atom [PMID 24768652, 25583101]; permethrin [PMID 37047231]; succimer [PMID 26378955].
FGD2 is in a complex with RORA.